Pathway figure: S100A10 plays a key role in regulating pro-tumorigenic processes including proliferation, adhesion, motility, invasion, metastasis, and therapy resistance
Paper: S100A10 and Cancer Hallmarks: Structure, Functions, and its Emerging Role in Ovarian Cancer. Tannith M. Noye, et al. Int J Mol Sci. 2018 Dec;19(12):4122. PMC6321037, Figure 2
Text mining of the figure suggests these Homo sapiens genes: S100A10, ANXA2, PLG

Caption: S100A10 plays a key role in regulating pro-tumorigenic processes including proliferation, adhesion, motility, invasion, metastasis, and therapy resistance. The S100A10–annexin A2 heterotetramer (AIIt) acts through the plasminogen activation pathway. AIIt on the cell surface of the plasma membrane activates plasminogen via tissue-type plasminogen activator (t-PA) and urokinase-type plasminogen activator (uPA) and increases the production of plasmin, leading subsequently to the activation of metalloproteinases (MMPs) and the degradation of the extracellular matrix (ECM) proteins, which promote tumor progression and treatment resistance.
